Pedunculagin (cpd07125) in ModelSEED biochemistry

formula C34H23O22, charge -1, mass 783.0; SMILES O=C1O[C@H]2[C@@H]3OC(=O)c4cc(O)c(O)c(O)c4-c4c(cc(O)c(O)c4O)C(=O)OC[C@H]3OC(O)[C@@H]2OC(=O)c2cc(O)c(O)c(O)c2-c2c1cc(O)c([O-])c2O; InChIKey IYMHVUYNBVWXKH-ZITZVVOASA-M

KEGG C10236; MetaCyc CPD-17772

Consumed in:
- Pedunculagin <=> D-Glucose + 3 H+ + 2 Ellagic acid (rxn42483, EC 3.1.1.M1)
- 4 H2O + Pedunculagin <=> D-Glucose + 3 H+ + 2 3,4,5,3',4',5'-hexahydroxydiphenate (rxn47832)